Pathway: iron-sulfur cluster biosynthesis
Organism: Rickettsia massiliae (strain Mtu5)

Class: Cofactor biosynthesis

Member: Cysteine desulfurase IscS, gene iscS (RMA_0823), UniProt A8F204, EC 2.8.1.7
  (sulfur carrier)-H + L-cysteine = (sulfur carrier)-SH + L-alanine [RHEA:43892]
  Cofactors: pyridoxal 5'-phosphate
  Location: Cytoplasm
  Function: Master enzyme that delivers sulfur to a number of partners involved in Fe-S cluster assembly, tRNA modification or cofactor biosynthesis. Catalyzes the removal of elemental sulfur atoms from cysteine to produce alanine. Functions as a sulfur delivery protein for Fe-S cluster synthesis onto IscU, an Fe-S scaffold assembly protein, as well as other S acceptor proteins.
  Evidence for the pathway: by sequence model
